Pathway: pentose and glucuronate interconversion
Organism: Enterococcus faecalis (strain ATCC 700802 / V583)

Class: Carbohydrate metabolism

Member: Mannonate dehydratase, gene uxuA (EF_3135), UniProt Q82ZC9, EC 4.2.1.8
  D-mannonate = 2-dehydro-3-deoxy-D-gluconate + H2O [RHEA:20097]
  Cofactors: Fe(2+), Mn(2+)
  Evidence for the pathway: by sequence model
